A pathway curated in 1 organisms.

Members:
- dTDP-glucose 4,6-dehydratase (EC 4.2.1.46), 1 protein: dTDP-alpha-D-glucose = dTDP-4-dehydro-6-deoxy-alpha-D-glucose + H2O
- Glucose-1-phosphate thymidylyltransferase (EC 2.7.7.24), 1 protein: dTTP + alpha-D-glucose 1-phosphate + H(+) = dTDP-alpha-D-glucose + diphosphate
- Spore coat polysaccharide biosynthesis protein SpsA, 1 protein
- Spore coat polysaccharide biosynthesis protein SpsB, 1 protein
- Spore coat polysaccharide biosynthesis protein SpsC, 1 protein
- Spore coat polysaccharide biosynthesis protein SpsD (EC 2.3.1.-), 1 protein
- Spore coat polysaccharide biosynthesis protein SpsE, 1 protein
- Spore coat polysaccharide biosynthesis protein SpsF, 1 protein
- Spore coat polysaccharide biosynthesis protein SpsG, 1 protein
- Spore coat polysaccharide biosynthesis protein SpsK, 1 protein
- Spore coat polysaccharide biosynthesis protein SpsL, 1 protein

Pathway: spore coat polysaccharide biosynthesis (spore coat biogenesis).
